# S416
Type: synthetic organic

Targets:
- dihydroorotate dehydrogenase (quinone) [DHODH] (inhibitor, binding; pKd 8.8; human; PMID 32754890)
- dihydroorotate dehydrogenase (quinone) [DHODH] (inhibitor, inhibition; pIC50 8.1; human; PMID 32754890)